Germanicol
KEGG compound C19833
Also called: (3beta)-Olean-18-en-3-ol

[Properties]
  Formula: C30H50O
  Exact mass: 426.3862
  Mol weight: 426.72

[Reactions]
  (S)-2,3-Epoxysqualene <=> Germanicol (R09710, EC 5.4.99.34)

[Pathways]
  Sesquiterpenoid and triterpenoid biosynthesis (map00909)

[Classification]
  Phytochemical compounds > Terpenoids > Triterpenoids (C30) > Dammarenes

[Cross-references]
  CAS: 465-02-1
  PubChem: 135626300
  KNApSAcK: C00037176
